Ortholog: NAC domain-containing protein
KEGG ortholog K28557

## Genes in model organisms
* Arabidopsis thaliana (thale cress): NAC011, NAC020, NAC028, NAC045, NAC057, NAC071, NAC086, NAC096
* Oryza sativa japonica (Japanese rice): 107276893, NAC074, 4347798, 4349457, 9270943
